Cofactor and Prosthetic Group Biosynthesis in an organism that the file does not name
Subsystem of Published model iAN840m, a genome-scale metabolic model of an organism that the file does not name. It holds 99 reactions and 93 genes.
The model file names no subsystems; reactions are grouped by the subsystem or pathway that their identifiers have in BiGG, VMH, KEGG or MetaCyc, so a group may be only a fragment of its pathway.

- apoprotein acyl carrier protein RHO + CoA => acyl carrier protein + H_H + Adenosine 3 5 bisphosphate in the cytosol. acyl carrier protein synthase (EC 2.7.8.7), encoded by acpS.
- L Alanine + H_H + Pimeloyl CoA <=> 8 Amino 7 oxononanoate + CO2_CO2 + CoA in the cytosol. 8 amino 7 oxononanoate synthase (EC 2.3.1.47), encoded by bioF.
- 5 Amino 6 5 phosphoribosylamino uracil + H_H + Nicotinamide adenine dinucleotide phosphate reduced => 5 Amino 6 5 phosphoribitylamino uracil + NADP+ in the cytosol. 5 amino 6 (5 phosphoribosylamino)uracil reductase (EC 1.1.1.193), encoded by ribD.
- 5 Amino 6 5 phosphoribitylamino uracil + H2O_H2O => 4 1 D Ribitylamino 5 aminouracil + Phosphate_HO4P in the cytosol. pyrimidine_phosphatase (EC 3.1.3.-, 3.1.3.104), encoded by YP2373 or aceK.
- 4 1 D Ribitylamino 5 aminouracil + 3 4 dihydroxy 2 butanone 4 phosphate => 6 7 Dimethyl 8 1 D ribityl lumazine + 2 H2O_H2O + Phosphate_HO4P in the cytosol. riboflavin_synthase (EC 2.5.1.78, 2.5.1.9), encoded by ribH.
- 2 6 7 Dimethyl 8 1 D ribityl lumazine => 4 1 D Ribitylamino 5 aminouracil + Riboflavin_C17H20N4O6 in the cytosol. riboflavin_synthase (EC 2.5.1.9), encoded by ribE.
- ATP_C10H12N5O13P3 + Riboflavin_C17H20N4O6 => ADP_C10H12N5O10P2 + FMN_C17H19N4O9P + H_H in the cytosol. riboflavin_kinase (EC 2.7.1.26), encoded by ribF.
- ATP_C10H12N5O13P3 + FMN_C17H19N4O9P + H_H => FAD + Diphosphate_HO7P2 in the cytosol. FMN_adenylyltransferase (EC 2.7.7.2), encoded by ribF.
- ATP_C10H12N5O13P3 + Cobinamide_C48H72CoN11O8 + H2O_H2O <=> Adenosyl cobinamide + Phosphate_HO4P + Diphosphate_HO7P2 in the cytosol. Cobinamide_adenyltransferase (EC 2.5.1.17), encoded by btuR.
- ATP_C10H12N5O13P3 + Cob I alamin + H2O_H2O <=> Adenosylcobalamin_C72H100CoN18O17P + Phosphate_HO4P + Diphosphate_HO7P2 in the cytosol. cob(I)alamin_adenosyltransferase (EC 2.5.1.17), encoded by btuR.
- ATP_C10H12N5O13P3 + CoA + o Succinylbenzoate <=> AMP_C10H12N5O7P + Diphosphate_HO7P2 + O Succinylbenzoyl CoA in the cytosol. o succinylbenzoate CoA ligase (EC 6.2.1.26), encoded by caiC.
- L Aspartate + H_H => beta Alanine + CO2_CO2 in the cytosol. aspartate 1 decarboxylase (EC 4.1.1.11, 4.1.1.15), encoded by panD.
- beta Alanine + ATP_C10H12N5O13P3 + R Pantoate => AMP_C10H12N5O7P + H_H + R Pantothenate + Diphosphate_HO7P2 in the cytosol. pantothenate_synthase (EC 6.3.2.1), encoded by panC.
- d biotin d sulfoxide + H_H + Nicotinamide adenine dinucleotide reduced => Biotin_C10H15N2O3S + H2O_H2O + NAD+ in the cytosol. Biotin sulfoxide reductase, encoded by bisC.
- L Cysteine + Dethiobiotin_C10H17N2O3 <=> L Alanine + Biotin_C10H15N2O3S + 2 H_H in the cytosol. biotin synthase (ala L producing), encoded by bioB.
- d biotin d sulfoxide + H_H + Nicotinamide adenine dinucleotide phosphate reduced => Biotin_C10H15N2O3S + H2O_H2O + NADP+ in the cytosol. Biotin sulfoxide reductase (EC 1.-.-.-), encoded by bisC.
- H2O_H2O + O Phospho 4 hydroxy L threonine => 4 Hydroxy L threonine + Phosphate_HO4P in the cytosol. 4 Hydroxy L threonine synthase (EC 4.2.3, 4.2.3.1), encoded by thrC.
- 5 amino 1 5 phospho D ribosyl imidazole + H2O_H2O => 4 Amino 2 methyl 5 phosphomethylpyrimidine + 2 Formate_CH1O2 + 4 H_H in the cytosol. 4 amino 2 methyl 5 phosphomethylpyrimidine synthetase, encoded by thiC and thiD.
- 4 Amino 2 methyl 5 phosphomethylpyrimidine + ATP_C10H12N5O13P3 => 2 Methyl 4 amino 5 hydroxymethylpyrimidine diphosphate + ADP_C10H12N5O10P2 in the cytosol. phosphomethylpyrimidine_kinase (EC 2.7.4.7), encoded by thiD.
- 2 Methyl 4 amino 5 hydroxymethylpyrimidine diphosphate + 4 Methyl 5 2 phosphoethyl thiazole + H_H => Diphosphate_HO7P2 + Thiamin monophosphate in the cytosol. thiamine phosphate diphosphorylase (EC 2.5.1.3), encoded by thiE.
- Coproporphyrinogen III + 2 H_H + O2_O2 => 2 CO2_CO2 + 2 H2O_H2O + Protoporphyrinogen IX in the cytosol. coproporphyrinogen oxidase (O2 required) (EC 1.3.3.3), encoded by hemF.
- 2 5 Diamino 6 ribosylamino 4 3H pyrimidinone 5 phosphate + H2O_H2O + H_H => 5 Amino 6 5 phosphoribosylamino uracil + Ammonium_H4N in the cytosol. diaminohydroxyphosphoribosylaminopryrimidine deaminase (25drapp) (EC 3.5.4.26), encoded by ribD.
- Dihydroneopterin monophosphate + H2O_H2O => Dihydroneopterin_C9H13N5O4 + Phosphate_HO4P in the cytosol. Dihydroneopterin monophosphate dephosphorylase (EC 3.6.1, 3.6.1.-), encoded by mgtA.
- 2 Amino 4 hydroxy 6 erythro 1 2 3 trihydroxypropyl dihydropteridine triphosphate + H2O_H2O => Dihydroneopterin monophosphate + H_H + Diphosphate_HO7P2 in the cytosol. Dihydroneopterin triphosphate pyrophosphatase (EC 3.6.1.67), encoded by mgtA.
- 7 8 Dihydrofolate + H_H + Nicotinamide adenine dinucleotide phosphate reduced <=> NADP+ + 5 6 7 8 Tetrahydrofolate in the cytosol. dihydrofolate_reductase (EC 1.5.1.3), encoded by folA.
- 1 hydroxy 2 methyl 2 E butenyl 4 diphosphate + H_H + Nicotinamide adenine dinucleotide reduced => Dimethylallyl diphosphate + H2O_H2O + NAD+ in the cytosol. 1 hydroxy 2 methyl 2 (E) butenyl 4 diphosphate reductase (dmpp) (EC 1.17.1.2), encoded by ispH.
- Dimethylallyl diphosphate + Isopentenyl diphosphate => Geranyl diphosphate + Diphosphate_HO7P2 in the cytosol. dimethylallyltranstransferase (EC 2.5.1.1), encoded by ispA.
- Geranyl diphosphate + Isopentenyl diphosphate => Farnesyl diphosphate + Diphosphate_HO7P2 in the cytosol. geranyltranstransferase (EC 2.5.1.10), encoded by ispA.
- Farnesyl diphosphate + H2O_H2O + Protoheme_C34H30FeN4O4 => Heme O + Diphosphate_HO7P2 in the cytosol. Heme O synthase (EC 2.5.1.-), encoded by cyoE.
- Farnesyl diphosphate + 5 Isopentenyl diphosphate => all trans Octaprenyl diphosphate + 5 Diphosphate_HO7P2 in the cytosol. Octaprenyl pyrophosphate synthase (EC 2.5.1.90), encoded by ispB.
- 1 4 Dihydroxy 2 naphthoate + all trans Octaprenyl diphosphate => 2 Demethylmenaquinone 8 + CO2_CO2 + H_H + Diphosphate_HO7P2 in the cytosol. 1,4 dihydroxy 2 naphthoate octaprenyltransferase, encoded by menA.
- 2 Demethylmenaquinone 8 + S Adenosyl L methionine => S Adenosyl L homocysteine + H_H + Menaquinone 8 in the cytosol. S adenosylmethione:2 demethylmenaquinone methyltransferase, encoded by ubiE.
- 2 Dehydropantoate + H_H + Nicotinamide adenine dinucleotide phosphate reduced => NADP+ + R Pantoate in the cytosol. 2 dehydropantoate 2 reductase (EC 1.1.1.169), encoded by apbA.
- 1 deoxy D xylulose 5 phosphate + H_H + Nicotinamide adenine dinucleotide phosphate reduced => 2 C methyl D erythritol 4 phosphate + NADP+ in the cytosol. 1 deoxy D xylulose reductoisomerase (EC 1.1.1.267), encoded by dxr.
- 2 C methyl D erythritol 4 phosphate + CTP_C9H12N3O14P3 + H_H => 4 cytidine 5 diphospho 2 C methyl D erythritol + Diphosphate_HO7P2 in the cytosol. 2 C methyl D erythritol 4 phosphate cytidylyltransferase (EC 2.7.7.60), encoded by ispD.
- 4 cytidine 5 diphospho 2 C methyl D erythritol + ATP_C10H12N5O13P3 => 2 phospho 4 cytidine 5 diphospho 2 C methyl D erythritol + ADP_C10H12N5O10P2 + H_H in the cytosol. 4 (cytidine 5' diphospho) 2 C methyl D erythritol kinase (EC 2.7.1.148), encoded by ipk.
- 2 phospho 4 cytidine 5 diphospho 2 C methyl D erythritol => 2 C methyl D erythritol 2 4 cyclodiphosphate + CMP_C9H12N3O8P in the cytosol. 2 C methyl D erythritol 2,4 cyclodiphosphate synthase (EC 4.6.1.12), encoded by ispF.
- Glyceraldehyde 3 phosphate + H_H + Pyruvate_C3H3O3 => CO2_CO2 + 1 deoxy D xylulose 5 phosphate in the cytosol. 1 deoxy D xylulose 5 phosphate synthase (EC 2.2.1.7), encoded by dxs.
- 1 deoxy D xylulose 5 phosphate + NAD+ + O Phospho 4 hydroxy L threonine => CO2_CO2 + 2 H2O_H2O + H_H + Nicotinamide adenine dinucleotide reduced + Pyridoxine 5 phosphate + Phosphate_HO4P in the cytosol. Pyridoxine 5' phosphate synthase, encoded by pdxA and pdxJ.
- D Erythrose 4 phosphate + H2O_H2O + NAD+ <=> 4 Phospho D erythronate + 2 H_H + Nicotinamide adenine dinucleotide reduced in the cytosol. Erythrose 4 phosphate dehydrogenase (EC 1.2.1.72), encoded by epd.
- 4 Phospho D erythronate + NAD+ <=> H_H + Nicotinamide adenine dinucleotide reduced + 2 Oxo 3 hydroxy 4 phosphobutanoate in the cytosol. Erythronate 4 phosphate (4per) dehydrogenase (EC 1.1.1.290), encoded by pdxB.
- L Glutamyl tRNA Glu + H_H + Nicotinamide adenine dinucleotide phosphate reduced => L Glutamate 1 semialdehyde + NADP+ + tRNA Glu R in the cytosol. glutamyl tRNA reductase (EC 1.2.1.70), encoded by hemA.
- ATP_C10H12N5O13P3 + L Glutamate + tRNA Glu R => AMP_C10H12N5O7P + L Glutamyl tRNA Glu + Diphosphate_HO7P2 in the cytosol. Glutamyl tRNA synthetase (EC 6.1.1, 6.1.1.17, 6.1.1.24), encoded by gltX.
- Oxidized glutathione + H_H + Nicotinamide adenine dinucleotide phosphate reduced <=> 2 Reduced glutathione + NADP+ in the cytosol. glutathione_oxidoreductase (EC 1.8.1.7), encoded by gor.
- 1 hydroxy 2 methyl 2 E butenyl 4 diphosphate + H_H + Nicotinamide adenine dinucleotide reduced => H2O_H2O + Isopentenyl diphosphate + NAD+ in the cytosol. 1 hydroxy 2 methyl 2 (E) butenyl 4 diphosphate reductase (ipdp) (EC 1.17.1.2), encoded by ispH.
- GTP_C10H12N5O14P3 + H2O_H2O => 2 Amino 4 hydroxy 6 erythro 1 2 3 trihydroxypropyl dihydropteridine triphosphate + Formate_CH1O2 in the cytosol. GTP cyclohydrolase I (EC 3.5.4.16), encoded by folE.
- GTP_C10H12N5O14P3 + 3 H2O_H2O => 2 5 Diamino 6 ribosylamino 4 3H pyrimidinone 5 phosphate + Formate_CH1O2 + 2 H_H + Diphosphate_HO7P2 in the cytosol. GTP cyclohydrolase II (25drapp) (EC 3.5.4.25), encoded by ribA.
- ATP_C10H12N5O13P3 + H_H + NMN_C11H14N2O8P => NAD+ + Diphosphate_HO7P2 in the cytosol. nicotinamide nucleotide adenylyltransferase (EC 2.7.7.1, 2.7.7.18), encoded by nadD or nadR.
- 2 H_H + 5 Phospho alpha D ribose 1 diphosphate + Quinolinate_C7H3NO4 => CO2_CO2 + Nicotinate D ribonucleotide + Diphosphate_HO7P2 in the cytosol. nicotinate nucleotide diphosphorylase (carboxylating) (EC 2.4.2.19), encoded by nadC.
- 3 Octaprenyl 4 hydroxybenzoate + H_H => 2 Octaprenylphenol + CO2_CO2 in the cytosol. Octaprenyl hydroxybenzoate decarboxylase (EC 4.1.1.98), encoded by ubiX.
- 2 Octaprenylphenol + 0.5 O2_O2 => 2 Octaprenyl 6 hydroxyphenol in the cytosol. 2 Octaprenylphenol hydroxylase, encoded by ubiB.
- 2 Octaprenyl 6 hydroxyphenol + S Adenosyl L methionine => 2 Octaprenyl 6 methoxyphenol + S Adenosyl L homocysteine + H_H in the cytosol. 2 octaprenyl 6 hydroxyphenol methylase (EC 2.1.1.222), encoded by ubiG.
- 2 Octaprenyl 6 methoxyphenol + 0.5 O2_O2 => 2 Octaprenyl 6 methoxy 1 4 benzoquinol in the cytosol. 2 octaprenyl 6 methoxyphenol hydroxylase, encoded by ubiH.
- 2 Octaprenyl 6 methoxy 1 4 benzoquinol + S Adenosyl L methionine => 2 Octaprenyl 3 methyl 6 methoxy 1 4 benzoquinol + S Adenosyl L homocysteine + H_H in the cytosol. 2 Octaprenyl 6 methoxy benzoquinol methylase (EC 2.1.1.201), encoded by ubiE.
- 2 Octaprenyl 3 methyl 6 methoxy 1 4 benzoquinol + 0.5 O2_O2 => 2 Octaprenyl 3 methyl 5 hydroxy 6 methoxy 1 4 benzoquinol in the cytosol. 2 Octaprenyl 3 methyl 6 methoxy 1,4 benzoquinol hydroxylase, encoded by ubiF.
- 2 Octaprenyl 3 methyl 5 hydroxy 6 methoxy 1 4 benzoquinol + S Adenosyl L methionine => S Adenosyl L homocysteine + H_H + Ubiquinol 8 in the cytosol. 3 Dimethylubiquinonol 3 methyltransferase (EC 2.1.1.64), encoded by ubiG.
- N R 4 Phosphopantothenoyl L cysteine + H_H => CO2_CO2 + Pantetheine 4 phosphate in the cytosol. phosphopantothenoylcysteine_decarboxylase (EC 4.1.1.36), encoded by dfp.
- ATP_C10H12N5O13P3 + H_H + Pantetheine 4 phosphate => Dephospho CoA + Diphosphate_HO7P2 in the cytosol. pantetheine phosphate adenylyltransferase (EC 2.7.7.3), encoded by coaD.
- ATP_C10H12N5O13P3 + Dephospho CoA => ADP_C10H12N5O10P2 + CoA + H_H in the cytosol. dephospho CoA kinase (EC 2.7.1.24), encoded by coaE.
- 4 H_H + Uroporphyrinogen III => 4 CO2_CO2 + Coproporphyrinogen III in the cytosol. uroporphyrinogen decarboxylase (uroporphyrinogen III) (EC 4.1.1.37), encoded by hemE.
- H2O_H2O + 4 Porphobilinogen_C10H13N2O4 => Hydroxymethylbilane_C40H38N4O17 + 4 Ammonium_H4N in the cytosol. hydroxymethylbilane_synthase (EC 2.5.1.61, 4.3.1.8), encoded by hemC.
- Hydroxymethylbilane_C40H38N4O17 => H2O_H2O + Uroporphyrinogen III in the cytosol. uroporphyrinogen III synthase (EC 4.2.1.75), encoded by hemD.
- 3 Methyl 2 oxobutanoate + H2O_H2O + 5 10 Methylenetetrahydrofolate => 2 Dehydropantoate + 5 6 7 8 Tetrahydrofolate in the cytosol. 3 methyl 2 oxobutanoate hydroxymethyltransferase (EC 2.1.2.11), encoded by panB.
- H2O_H2O + NMN_C11H14N2O8P => Ammonium_H4N + Nicotinate D ribonucleotide in the cytosol. nicotinamide nucleotide amidase (EC 3.5.1.42), encoded by gapfilled.
- H2O_H2O + Nicotinamide_C6H6N2O => Nicotinate_C6H4NO2 + Ammonium_H4N in the cytosol. nicotinamidase (EC 3.5.1.19), encoded by pncA.
- H2O_H2O + O2_O2 + Pyridoxamine 5 phosphate => Hydrogen peroxide + Ammonium_H4N + Pyridoxal 5 phosphate in the cytosol. pyridoxamine 5' phosphate oxidase (EC 1.4.3.5), encoded by pdxH.
- N1 5 Phospho alpha D ribosyl 5 6 dimethylbenzimidazole + H2O_H2O => Phosphate_HO4P + N1 alpha D ribosyl 5 6 dimethylbenzimidazole in the cytosol. alpha ribazole 5 phosphate phosphatase (EC 3.1.3.73), encoded by YP2373 or aceK.
- 2 Succinyl 6 hydroxy 2 4 cyclohexadiene 1 carboxylate <=> H2O_H2O + o Succinylbenzoate in the cytosol. O succinylbenzoate CoA synthase (EC 4.2.1.113), encoded by menC.
- 2 S Adenosyl L methionine + Uroporphyrinogen III => 2 S Adenosyl L homocysteine + Dihydrosirohydrochlorin_C42H40N4O16 + H_H in the cytosol. uroporphyrinogen_methyltransferase (EC 2.1.1.107), encoded by cysG.
- Farnesyl diphosphate + 8 Isopentenyl diphosphate => 8 Diphosphate_HO7P2 + Undecaprenyl diphosphate in the cytosol. Undecaprenyl diphosphate synthase (EC 2.5.1, 2.5.1.31, 2.5.1.), encoded by uppS.
- L Glutamate + 2 Oxo 3 hydroxy 4 phosphobutanoate <=> 2 Oxoglutarate + O Phospho 4 hydroxy L threonine in the cytosol. O Phospho 4 hydroxy L threonine:2 oxoglutarate aminotransferase (EC 2.6.1.52), encoded by serC.
- ATP_C10H12N5O13P3 + L Cysteine + 1 deoxy D xylulose 5 phosphate + L Tyrosine => 4 Hydroxy benzyl alcohol + 4 Methyl 5 2 phosphoethyl thiazole + L Alanine + AMP_C10H12N5O7P + CO2_CO2 + H2O_H2O + H_H + Diphosphate_HO7P2 in the cytosol. thiazole phosphate synthesis, encoded by (csdB1 and thiF and thiG and thiH and thiI) or (nifS and thiF and thiG and thiH and thiI) or (nifS2 and thiF and thiG and thiH and thiI).
- L Aspartate + Menaquinone 8 => Iminoaspartate_C4H3NO4 + Menaquinol 8 in the cytosol. L aspartate oxidase, encoded by nadB.
- Dihydroxyacetone phosphate + Iminoaspartate_C4H3NO4 => 2 H2O_H2O + H_H + Phosphate_HO4P + Quinolinate_C7H3NO4 in the cytosol. quinolinate_synthase (EC 2.5.1.72), encoded by nadA.
- 4 Hydroxybenzoate + all trans Octaprenyl diphosphate => 3 Octaprenyl 4 hydroxybenzoate + Diphosphate_HO7P2 in the cytosol. Hydroxybenzoate_octaprenyltransferase (EC 2.5.1.39), encoded by ubiA.
- 1.5 O2_O2 + Protoporphyrinogen IX => 3 H2O_H2O + Protoporphyrin_C34H32N4O4 in the cytosol. protoporphyrinogen_oxidase (EC 1.3.3.4), encoded by hemG.
- Fe2_Fe + Protoporphyrin_C34H32N4O4 => 2 H_H + Protoheme_C34H30FeN4O4 in the cytosol. Ferrochelatase (EC 4.99.1.1), encoded by hemH.
- ATP_C10H12N5O13P3 + R Pantothenate => D 4 Phosphopantothenate + ADP_C10H12N5O10P2 + H_H in the cytosol. pantothenate_kinase (EC 2.7.1.33), encoded by coaA.
- D 4 Phosphopantothenate + CTP_C9H12N3O14P3 + L Cysteine => N R 4 Phosphopantothenoyl L cysteine + CMP_C9H12N3O8P + H_H + Diphosphate_HO7P2 in the cytosol. phosphopantothenate cysteine ligase (EC 6.3.2.5), encoded by dfp.
- chorismate_C10H8O6 + L Glutamine => 4 amino 4 deoxychorismate + L Glutamate in the cytosol. 4 amino 4 deoxychorismate synthase (EC 2.6.1.85), encoded by pabA and pabB.
- 4 amino 4 deoxychorismate => 4 Aminobenzoate + H_H + Pyruvate_C3H3O3 in the cytosol. 4 aminobenzoate synthase (EC 4.1.3.38), encoded by pabC.
- 4 Aminobenzoate + 6 hydroxymethyl dihydropterin pyrophosphate => Dihydropteroate_C14H13N6O3 + H_H + Diphosphate_HO7P2 in the cytosol. dihydropteroate_synthase (EC 2.5.1.15), encoded by folP.
- ATP_C10H12N5O13P3 + Dihydropteroate_C14H13N6O3 + L Glutamate => ADP_C10H12N5O10P2 + 7 8 Dihydrofolate + Phosphate_HO4P in the cytosol. dihydrofolate_synthase (EC 6.3.2.12, 6.3.2.17), encoded by folC.
- ATP_C10H12N5O13P3 + L Cysteine + L Glutamate => ADP_C10H12N5O10P2 + gamma L Glutamyl L cysteine + H_H + Phosphate_HO4P in the cytosol. gamma glutamylcysteine synthetase (EC 6.3.2.2), encoded by gshA.
- ATP_C10H12N5O13P3 + gamma L Glutamyl L cysteine + Glycine_C2H5NO2 => ADP_C10H12N5O10P2 + Reduced glutathione + H_H + Phosphate_HO4P in the cytosol. glutathione_synthetase (EC 6.3.2.3), encoded by gshB.
- L Aspartate + Ubiquinone 8 => Iminoaspartate_C4H3NO4 + Ubiquinol 8 in the cytosol. L aspartate oxidase, encoded by nadB.
- L Aspartate + Fumarate_C4H2O4 => Iminoaspartate_C4H3NO4 + Succinate_C4H4O4 in the cytosol. L aspartate oxidase (EC 1.5.99), encoded by nadB.
- L Aspartate + O2_O2 => Hydrogen peroxide + Iminoaspartate_C4H3NO4 in the cytosol. L aspartate oxidase (EC 1.4.3.16), encoded by nadB.
- chorismate_C10H8O6 => 4 Hydroxybenzoate + Pyruvate_C3H3O3 in the cytosol. Chorismate pyruvate lyase (EC 4.1.3.40), encoded by ubiC.
- D Ribulose 5 phosphate => 3 4 dihydroxy 2 butanone 4 phosphate + Formate_CH1O2 + H_H in the cytosol. 3,4 Dihydroxy 2 butanone 4 phosphate (EC 4.1.99.12), encoded by ribB.
- ATP_C10H12N5O13P3 + 1 deoxy D xylulose => ADP_C10H12N5O10P2 + 1 deoxy D xylulose 5 phosphate + H_H in the cytosol. 1 Deoxy D xylulose kinase (EC 2.7.1), encoded by xylB1 or xylB2.
- 4 Amino 5 hydroxymethyl 2 methylpyrimidine + ATP_C10H12N5O13P3 => 4 Amino 2 methyl 5 phosphomethylpyrimidine + ADP_C10H12N5O10P2 + H_H in the cytosol. hydroxymethylpyrimidine kinase (ATP) (EC 2.7.1.49), encoded by thiD.
- 6 hydroxymethyl dihydropterin + ATP_C10H12N5O13P3 => 6 hydroxymethyl dihydropterin pyrophosphate + AMP_C10H12N5O7P + H_H in the cytosol. 6 hydroxymethyl dihydropterin pyrophosphokinase (EC 2.7.6.3), encoded by folK.
- ATP_C10H12N5O13P3 + NAD+ => ADP_C10H12N5O10P2 + H_H + NADP+ in the cytosol. NAD_kinase (EC 2.7.1.23), encoded by ppnK.
- 2 5 Amino 4 oxopentanoate => 2 H2O_H2O + H_H + Porphobilinogen_C10H13N2O4 in the cytosol. porphobilinogen_synthase (EC 4.2.1.24), encoded by hemB.
- ATP_C10H12N5O13P3 + Pyridoxamine_C8H13N2O2 => ADP_C10H12N5O10P2 + H_H + Pyridoxamine 5 phosphate in the cytosol. pyridoxamine_kinase (EC 2.7.1.35), encoded by pdxY.
- ATP_C10H12N5O13P3 + Pyridoxal_C8H9NO3 => ADP_C10H12N5O10P2 + H_H + Pyridoxal 5 phosphate in the cytosol. pyridoxal_kinase (EC 2.7.1.35), encoded by pdxY.
- ATP_C10H12N5O13P3 + Pyridoxine_C8H11NO3 => ADP_C10H12N5O10P2 + H_H + Pyridoxine 5 phosphate in the cytosol. pyridoxine_kinase (EC 2.7.1.35), encoded by pdxY.
- Isochorismate_C10H8O6 + Succinate semialdehyde thiamin diphosphate anion => 2 Succinyl 6 hydroxy 2 4 cyclohexadiene 1 carboxylate + Pyruvate_C3H3O3 + Thiamine diphosphate in the cytosol. 2 succinyl 6 hydroxy 2,4 cyclohexadiene 1 carboxylate synthase, encoded by menD.